Regulon: HrcA regulon
Species: Xanthobacter autotrophicus Py2
Database: RegPrecise 3
Biological process: Heat shock response
Effector: Heat shock
Regulator family: HrcA
Regulator locus tag: Xaut_2534
Regulog: HrcA - Rhizobiales
Regulator type: Transcription factor
Regulation mode: repressor
Size: 4 genes in 2 operons
Method: comparative genomics reconstruction; positions are relative to the first gene's start codon

Regulated operons:
- groS-groL. Site: CTAGCACTCCACATCCGCGAGTGCTAA at -138 (score 6.8). Genes: groS (Xaut_4265): Heat shock protein 60 family co-chaperone GroES; groL (Xaut_4264): Heat shock protein 60 family chaperone GroEL.
- groS-groL. Site: TTGGCACTCCACCTTGGAGAGTGCCAG at -71 (score 6.6). Genes: groS (Xaut_1165): Heat shock protein 60 family co-chaperone GroES; groL (Xaut_1166): Heat shock protein 60 family chaperone GroEL.
